Target: TPSB2
Organism: Homo sapiens
Identifier: P20231
Protein name: Tryptase beta-2

Regulation collected from pathway and interaction resources:
- SMAD3 (SMAD family member 3) induces transcription of TPSB2 [TFactS; PMID 15451032]
- Binding partners, no direction known: NCK1 [DOMINO, SPIKE; PMID 17474147]; PIK3R1 [DOMINO, SPIKE; PMID 17474147]; TPSB2 [BioGRID, HINT, HPRD, Lit-BM-17; PMID 10500112, 9521329, 11325588, 15781396, 16681368, 18272363, 22192588, 22264487]

Intercellular roles and location: ecm, extracellular, intracellular, secreted